Alpha-actinin-2 (gene ACTN2, UniProt Q3ZC55, BMDBP02783)

Organism: Bos taurus
Type: enzyme
General function: Involved in actin binding
Specific function: F-actin cross-linking protein which is thought to anchor actin to a variety of intracellular structures. This is a bundling protein (By similarity).

Associated metabolites
Calcium